Hydrogen Peroxide (part 5 of 23)
Homo sapiens, Comparative Toxicogenomics Database, MeSH D006861

- Polyphenols affects the reaction [Hydrogen Peroxide affects the expression of CLOCK mRNA] (PMID 30316844)
- Polyphenols affects the reaction [Hydrogen Peroxide affects the expression of CLOCK protein] (PMID 30316844)
- [Hydrogen Peroxide co-treated with Theophylline] results in decreased expression of CLPB protein (PMID 18951874)
- Ascorbic Acid inhibits the reaction [Hydrogen Peroxide results in increased expression of CNR1 protein] (PMID 28285367)
- Ascorbic Acid inhibits the reaction [Hydrogen Peroxide results in increased expression of CNR2 protein] (PMID 28285367)
- Hydrogen Peroxide inhibits the reaction [CNTF protein affects the localization of STAT3 protein] (PMID 15748169)
- Hydrogen Peroxide inhibits the reaction [CNTF protein results in increased phosphorylation of and results in increased activity of STAT1 protein] (PMID 15748169)
- Hydrogen Peroxide inhibits the reaction [CNTF protein results in increased phosphorylation of and results in increased activity of STAT3 protein] (PMID 15748169)
- Hydrogen Peroxide inhibits the reaction [CNTF results in increased phosphorylation of STAT1 protein] (PMID 19635391)
- Hydrogen Peroxide inhibits the reaction [CNTF results in increased phosphorylation of STAT3 protein] (PMID 19635391)
- myricitrin inhibits the reaction [Hydrogen Peroxide results in decreased expression of COL1A1 mRNA] (PMID 25130202)
- SNAI2 protein affects the reaction [Hydrogen Peroxide results in increased expression of COL3A1 protein] (PMID 33522089)
- SNAI2 protein inhibits the reaction [SNHG3 mRNA affects the reaction [Hydrogen Peroxide results in increased expression of COL3A1 protein]] (PMID 33522089)
- SNHG3 mRNA affects the reaction [Hydrogen Peroxide results in increased expression of COL3A1 protein] (PMID 33522089)
- [Hydrogen Peroxide co-treated with Theophylline] results in decreased expression of COQ4 protein (PMID 18951874)
- [Gallic Acid co-treated with gallocatechol co-treated with epigallocatechin gallate co-treated with epicatechin gallate] inhibits the reaction [Hydrogen Peroxide results in decreased expression of COX2 protein] (PMID 29061316)
- Polyphenols inhibits the reaction [Hydrogen Peroxide results in decreased expression of COX2 protein] (PMID 30316844)
- [Gallic Acid co-treated with gallocatechol co-treated with epigallocatechin gallate co-treated with epicatechin gallate] inhibits the reaction [Hydrogen Peroxide results in decreased expression of COX4 protein] (PMID 29061316)
- [Hydrogen Peroxide co-treated with Theophylline] results in decreased expression of COX5B protein (PMID 18951874)
- [Gallic Acid co-treated with gallocatechol co-treated with epigallocatechin gallate co-treated with epicatechin gallate] inhibits the reaction [Hydrogen Peroxide results in decreased expression of COX6C mRNA] (PMID 29061316)
- Polyphenols inhibits the reaction [Hydrogen Peroxide results in decreased expression of COX6C mRNA] (PMID 30316844)
- Hydrogen Peroxide results in decreased expression of and results in decreased secretion of CP protein (PMID 19019832)
- [Hydrogen Peroxide co-treated with Theophylline] results in decreased expression of CPM protein (PMID 18951874)
- 2-(4-morpholinyl)-8-phenyl-4H-1-benzopyran-4-one inhibits the reaction [[Gallic Acid co-treated with gallocatechol co-treated with epigallocatechin gallate co-treated with epicatechin gallate] inhibits the reaction [Hydrogen Peroxide results in decreased phosphorylation of CREB1 protein]] (PMID 29061316)
- [Gallic Acid co-treated with gallocatechol co-treated with epigallocatechin gallate co-treated with epicatechin gallate] inhibits the reaction [Hydrogen Peroxide results in decreased phosphorylation of CREB1 protein] (PMID 29061316)
- Mycophenolic Acid inhibits the reaction [Hydrogen Peroxide results in increased phosphorylation of CREB1 protein] (PMID 20302854)
- [Hydrogen Peroxide co-treated with Theophylline] results in decreased expression of CRELD1 protein (PMID 18951874)
- [Hydrogen Peroxide co-treated with Theophylline] results in increased expression of CRTC3 protein (PMID 18951874)
- [Gallic Acid co-treated with gallocatechol co-treated with epigallocatechin gallate co-treated with epicatechin gallate] affects the reaction [Hydrogen Peroxide affects the expression of CRY1 mRNA] (PMID 29061316)
- Polyphenols affects the reaction [Hydrogen Peroxide affects the expression of CRY1 mRNA] (PMID 30316844)
- [Gallic Acid co-treated with gallocatechol co-treated with epigallocatechin gallate co-treated with epicatechin gallate] affects the reaction [Hydrogen Peroxide affects the expression of CRY2 mRNA] (PMID 29061316)
- Polyphenols affects the reaction [Hydrogen Peroxide affects the expression of CRY2 mRNA] (PMID 30316844)
- [Hydrogen Peroxide co-treated with Theophylline] results in decreased expression of CSNK1E protein (PMID 18951874)
- naringin inhibits the reaction [Hydrogen Peroxide results in decreased expression of CTNNB1 protein] (PMID 26482937)
- anagliptin inhibits the reaction [Hydrogen Peroxide results in increased expression of CTSK mRNA] (PMID 31586451)
- anagliptin inhibits the reaction [Hydrogen Peroxide results in increased expression of CTSS mRNA] (PMID 31586451)
- Ascorbic Acid inhibits the reaction [Hydrogen Peroxide results in increased expression of CXCL1 mRNA] (PMID 36500241)
- Equol inhibits the reaction [Hydrogen Peroxide results in increased expression of CXCL1 mRNA] (PMID 39743035)
- Equol inhibits the reaction [Hydrogen Peroxide results in increased expression of CXCL1 protein] (PMID 39743035)
- nuciferine inhibits the reaction [Hydrogen Peroxide results in increased expression of CXCL1 mRNA] (PMID 36500241)
- Ascorbic Acid inhibits the reaction [Hydrogen Peroxide results in increased expression of CXCL2 mRNA] (PMID 36500241)
- nuciferine inhibits the reaction [Hydrogen Peroxide results in increased expression of CXCL2 mRNA] (PMID 36500241)
- 2-methoxy-N-(3-methyl-2-oxo-1,2,3,4-tetrahydroquinazolin-6-yl)benzenesulfonamide inhibits the reaction [Hydrogen Peroxide promotes the reaction [IL1B protein results in increased expression of CXCL8 mRNA]] (PMID 24759736)
- 2-methoxy-N-(3-methyl-2-oxo-1,2,3,4-tetrahydroquinazolin-6-yl)benzenesulfonamide inhibits the reaction [Hydrogen Peroxide promotes the reaction [IL1B protein results in increased expression of CXCL8 protein]] (PMID 24759736)
- Acetylcysteine inhibits the reaction [Hydrogen Peroxide results in increased expression of CXCL8 protein] (PMID 9707512)
- AS602868 inhibits the reaction [Hydrogen Peroxide promotes the reaction [IL1B protein results in increased expression of CXCL8 mRNA]] (PMID 24759736)
- AS602868 inhibits the reaction [Hydrogen Peroxide promotes the reaction [IL1B protein results in increased expression of CXCL8 protein]] (PMID 24759736)
- Ascorbic Acid inhibits the reaction [Hydrogen Peroxide results in increased expression of CXCL8 mRNA] (PMID 36500241)
- Ascorbic Acid inhibits the reaction [Hydrogen Peroxide results in increased secretion of CXCL8 protein] (PMID 36500241)
- benzyloxycarbonylvalyl-alanyl-aspartyl fluoromethyl ketone promotes the reaction [Hydrogen Peroxide results in increased expression of CXCL8 protein] (PMID 38104653)
- Dexamethasone inhibits the reaction [Hydrogen Peroxide promotes the reaction [IL1B protein results in increased secretion of CXCL8 protein]] (PMID 15337792)
- [Hydrogen Peroxide co-treated with IL1B protein] promotes the reaction [RELA protein binds to CXCL8 promoter] (PMID 24759736)
- Hydrogen Peroxide promotes the reaction [IL1B protein promotes the reaction [RELA protein binds to CXCL8 promoter]] (PMID 24759736)
- Hydrogen Peroxide promotes the reaction [IL1B protein results in increased expression of CXCL8 mRNA] (PMID 24759736)
- Hydrogen Peroxide promotes the reaction [IL1B protein results in increased expression of CXCL8 protein] (PMID 24759736)
- Hydrogen Peroxide promotes the reaction [IL1B protein results in increased secretion of CXCL8 protein] (PMID 15337792)
- Hydrogen Peroxide promotes the reaction [lipopolysaccharide, E coli O55-B5 results in increased expression of CXCL8 mRNA] (PMID 21777978)
- (+)-JQ1 compound inhibits the reaction [[Hydrogen Peroxide co-treated with IL1B protein] promotes the reaction [RELA protein binds to CXCL8 promoter]] (PMID 24759736)
- (+)-JQ1 compound inhibits the reaction [Hydrogen Peroxide promotes the reaction [IL1B protein results in increased expression of CXCL8 mRNA]] (PMID 24759736)
- (+)-JQ1 compound inhibits the reaction [Hydrogen Peroxide promotes the reaction [IL1B protein results in increased expression of CXCL8 protein]] (PMID 24759736)
- microorganism fermentation extract inhibits the reaction [Hydrogen Peroxide results in increased expression of CXCL8 protein] (PMID 12207893)
- Mycophenolic Acid inhibits the reaction [Hydrogen Peroxide results in increased secretion of CXCL8 protein] (PMID 20302854)
- nuciferine inhibits the reaction [Hydrogen Peroxide results in increased expression of CXCL8 mRNA] (PMID 36500241)
- nuciferine inhibits the reaction [Hydrogen Peroxide results in increased secretion of CXCL8 protein] (PMID 36500241)
- pyrazolanthrone results in decreased susceptibility to [Hydrogen Peroxide results in increased secretion of CXCL8 protein] (PMID 20302854)
- Quercetin inhibits the reaction [Hydrogen Peroxide results in increased expression of CXCL8 mRNA] (PMID 9292787)
- quinoline-val-asp(OMe)-CH2-OPH promotes the reaction [Hydrogen Peroxide results in increased expression of CXCL8 protein] (PMID 38104653)
- Saponins inhibits the reaction [Hydrogen Peroxide results in increased expression of CXCL8 mRNA] (PMID 29274434)
- Saponins inhibits the reaction [Hydrogen Peroxide results in increased secretion of CXCL8 protein] (PMID 29274434)
- tetramethylthiourea inhibits the reaction [Hydrogen Peroxide results in increased expression of CXCL8 protein] (PMID 9707512)
- Theophylline promotes the reaction [Dexamethasone inhibits the reaction [Hydrogen Peroxide promotes the reaction [IL1B protein results in increased secretion of CXCL8 protein]]] (PMID 15337792)
- anagliptin inhibits the reaction [Hydrogen Peroxide results in increased expression of CYBA mRNA] (PMID 31586451)
- Ascorbic Acid inhibits the reaction [Hydrogen Peroxide results in increased expression of CYBA mRNA] (PMID 25305479)
- Ascorbic Acid inhibits the reaction [Hydrogen Peroxide results in increased expression of CYBA protein] (PMID 25305479)
- Plant Extracts inhibits the reaction [Hydrogen Peroxide results in increased expression of CYBA mRNA] (PMID 25305479)
- Plant Extracts inhibits the reaction [Hydrogen Peroxide results in increased expression of CYBA protein] (PMID 25305479)
- Polysaccharides inhibits the reaction [Hydrogen Peroxide results in increased expression of CYBA mRNA] (PMID 25305479)
- Polysaccharides inhibits the reaction [Hydrogen Peroxide results in increased expression of CYBA protein] (PMID 25305479)
- anagliptin inhibits the reaction [Hydrogen Peroxide results in increased expression of CYBB mRNA] (PMID 31586451)
- [[Gold results in decreased abundance of Glutathione] which results in increased abundance of Hydrogen Peroxide] which affects the localization of CYCS protein (PMID 21621595)
- epigallocatechin gallate inhibits the reaction [Hydrogen Peroxide results in increased expression of CYFIP2 mRNA] (PMID 39667565)
- epigallocatechin gallate inhibits the reaction [Hydrogen Peroxide results in increased expression of CYFIP2 protein] (PMID 39667565)
- CYP1A1 protein results in increased abundance of Hydrogen Peroxide (PMID 25061110)
- Hydrogen Peroxide inhibits the reaction [Tetrachlorodibenzodioxin results in increased expression of CYP1A1 mRNA] (PMID 9756946)
- Hydrogen Peroxide promotes the reaction [6-formylindolo(3,2-b)carbazole results in increased expression of CYP1A1 mRNA] (PMID 26535918)
- [Tetrachlorodibenzodioxin results in increased activity of CYP1A1 protein] which results in increased abundance of Hydrogen Peroxide (PMID 15044633)
- 2-methyl-2H-pyrazole-3-carboxylic acid (2-methyl-4-o-tolylazophenyl)amide inhibits the reaction [Hydrogen Peroxide results in increased expression of CYP1A2 mRNA] (PMID 36368423)
- CYP1A2 protein results in increased abundance of Hydrogen Peroxide (PMID 25061110)
- CYP26A1 protein results in decreased susceptibility to Hydrogen Peroxide (PMID 15703382)
- CYP2C9 protein results in increased abundance of Hydrogen Peroxide (PMID 25061110)
- CYP2D6 protein results in increased abundance of Hydrogen Peroxide (PMID 25061110)
- [CYP2E1 protein co-treated with Hydrogen Peroxide co-treated with Arachidonic Acid] results in increased expression of KLF6 protein (PMID 22486562)
- [CYP2E1 protein co-treated with Hydrogen Peroxide] results in increased expression of KLF6 protein (PMID 22486562)
- CYP2E1 protein results in increased abundance of Hydrogen Peroxide (PMID 25061110)
- [CYP2S1 protein co-treated with Hydrogen Peroxide] results in increased oxidation of Aflatoxin B1 (PMID 19713358)
- [CYP2S1 protein co-treated with Hydrogen Peroxide] results in increased oxidation of Benzo(a)pyrene (PMID 19713358)
- [[CYP2S1 protein co-treated with Hydrogen Peroxide] results in increased oxidation of benzo(a)pyrene 7,8-dihydrodiol] which results in increased abundance of benzo(a)pyrene-7,8,9,10-tetrol (PMID 19713358)
- [[CYP2S1 protein co-treated with Hydrogen Peroxide] results in increased oxidation of Benzo(a)pyrene] which results in increased abundance of benzo(a)pyrene-1,6-quinone (PMID 19713358)
- [[CYP2S1 protein co-treated with Hydrogen Peroxide] results in increased oxidation of Benzo(a)pyrene] which results in increased abundance of benzo(a)pyrene-3,6-quinone (PMID 19713358)
- [[CYP2S1 protein co-treated with Hydrogen Peroxide] results in increased oxidation of Benzo(a)pyrene] which results in increased abundance of benzo(a)pyrene-6,12-quinone (PMID 19713358)
- [CYP2S1 protein co-treated with Hydrogen Peroxide] results in increased oxidation of Tretinoin (PMID 19713358)
- CYP3A4 protein results in increased abundance of Hydrogen Peroxide (PMID 25061110)
- CYP4A11 protein results in increased abundance of Hydrogen Peroxide (PMID 25061110)
- [isoquercitrin co-treated with Hydrogen Peroxide] results in increased expression of CYP51A1 mRNA (PMID 18032389)
- [Hydrogen Peroxide co-treated with Theophylline] results in decreased expression of DAB2 protein (PMID 18951874)
- [Hydrogen Peroxide co-treated with Theophylline] results in decreased expression of DACT3 protein (PMID 18951874)
- [Hydrogen Peroxide co-treated with Theophylline] results in increased expression of DCBLD1 protein (PMID 18951874)
- DCXR protein results in increased chemical synthesis of Hydrogen Peroxide (PMID 28595002)
- [DCXR protein results in increased metabolism of Vitamin K 3] which results in increased chemical synthesis of Hydrogen Peroxide (PMID 28595002)
- [Hydrogen Peroxide co-treated with Theophylline] results in increased expression of DDI2 protein (PMID 18951874)
- [Hydrogen Peroxide co-treated with Quinic Acid analog] results in increased expression of DDIT3 mRNA (PMID 21751221)
- [isoquercitrin co-treated with Hydrogen Peroxide] results in increased expression of DHCR7 mRNA (PMID 18032389)
- [Hydrogen Peroxide co-treated with Theophylline] results in decreased expression of DHX8 protein (PMID 18951874)
- DKK1 protein inhibits the reaction [naringin inhibits the reaction [Hydrogen Peroxide results in decreased expression of RUNX2 mRNA]] (PMID 26482937)
- [Hydrogen Peroxide co-treated with Theophylline] results in increased expression of DLG1 protein (PMID 18951874)
- DNAJB1 protein results in decreased susceptibility to Hydrogen Peroxide (PMID 11359866)
- [Hydrogen Peroxide co-treated with Theophylline] results in increased expression of DNAJC15 protein (PMID 18951874)
- [Hydrogen Peroxide co-treated with Theophylline] results in decreased expression of DNAJC4 protein (PMID 18951874)
- [Gallic Acid co-treated with gallocatechol co-treated with epigallocatechin gallate co-treated with epicatechin gallate] inhibits the reaction [Hydrogen Peroxide results in decreased expression of DNM1L protein] (PMID 29061316)
- Polyphenols inhibits the reaction [Hydrogen Peroxide results in decreased expression of DNM1L mRNA] (PMID 30316844)
- [Acetylcysteine co-treated with Hydrogen Peroxide] results in increased expression of DNMT1 mRNA (PMID 29854080)
- [Acetylcysteine co-treated with Hydrogen Peroxide] results in increased methylation of DNMT1 promoter (PMID 29854080)
- DNMT1 protein results in decreased susceptibility to Hydrogen Peroxide (PMID 18314485)
- geniposide inhibits the reaction [Hydrogen Peroxide results in decreased expression of DNMT1 mRNA] (PMID 37940031)
- geniposide inhibits the reaction [Hydrogen Peroxide results in decreased expression of DNMT1 protein] (PMID 37940031)
- DNMT3B protein results in decreased susceptibility to Hydrogen Peroxide (PMID 18314485)
- [Hydrogen Peroxide co-treated with Theophylline] results in increased expression of DOCK4 protein (PMID 18951874)
- [Hydrogen Peroxide co-treated with Theophylline] results in decreased expression of DOLK protein (PMID 18951874)
- DPP3 protein results in decreased susceptibility to Hydrogen Peroxide (PMID 17360324)
- [Hydrogen Peroxide co-treated with Theophylline] results in decreased expression of DRB1 protein (PMID 18951874)
- [Hydrogen Peroxide co-treated with Theophylline] results in decreased expression of DUSP19 protein (PMID 18951874)
- Acetylcysteine inhibits the reaction [Hydrogen Peroxide results in increased expression of EDN1 mRNA] (PMID 14623829)
- Acetylcysteine inhibits the reaction [Hydrogen Peroxide results in increased secretion of EDN1 protein] (PMID 14623829)
- epigallocatechin gallate inhibits the reaction [Hydrogen Peroxide results in increased expression of EDN1 mRNA] (PMID 20021702)
- Quercetin inhibits the reaction [Hydrogen Peroxide results in increased expression of EDN1 mRNA] (PMID 20021702)
- Quercetin inhibits the reaction [Hydrogen Peroxide results in increased expression of EDN1 protein] (PMID 11755377)
- Quercetin inhibits the reaction [Hydrogen Peroxide results in increased secretion of EDN1 protein] (PMID 20021702)
- Resveratrol inhibits the reaction [Hydrogen Peroxide results in increased expression of EDN1 mRNA] (PMID 11755377, 14623829, 18234130)
- Resveratrol inhibits the reaction [Hydrogen Peroxide results in increased expression of EDN1 protein] (PMID 11755377)
- Resveratrol inhibits the reaction [Hydrogen Peroxide results in increased secretion of EDN1 protein] (PMID 14623829, 20021702)
- 2-(4-morpholinyl)-8-phenyl-4H-1-benzopyran-4-one inhibits the reaction [Hydrogen Peroxide results in increased expression of EGF] (PMID 30265530)
- perifosine inhibits the reaction [Hydrogen Peroxide results in increased expression of EGF] (PMID 30265530)
- Acetylcysteine inhibits the reaction [Hydrogen Peroxide results in increased phosphorylation of and results in increased activity of EGFR protein] (PMID 10640773)
- EGFR mutant form inhibits the reaction [Hydrogen Peroxide results in increased expression of MMP9 mRNA] (PMID 26514923)
- Hydrogen Peroxide inhibits the reaction [tubeimoside II inhibits the reaction [TGFB1 protein results in increased phosphorylation of and results in increased oxidation of EGFR protein]] (PMID 33412154)
- Hydrogen Peroxide results in increased phosphorylation of and results in increased activity of EGFR protein (PMID 10640773)
- [Hydrogen Peroxide co-treated with Theophylline] results in increased expression of EGLN3 protein (PMID 18951874)
- Hydrogen Peroxide promotes the reaction [EIF4E protein binds to EIF4EBP1 protein] (PMID 9545260)
- [Hydrogen Peroxide co-treated with Theophylline] results in decreased expression of ELP6 protein (PMID 18951874)
- [Hydrogen Peroxide co-treated with Theophylline] results in increased expression of EMC3 protein (PMID 18951874)
- [Hydrogen Peroxide co-treated with Theophylline] results in increased expression of ENTPD5 protein (PMID 18951874)
- delphinidin inhibits the reaction [Hydrogen Peroxide results in increased expression of EPAS1 protein] (PMID 18603805)
- [Hydrogen Peroxide co-treated with Theophylline] results in decreased expression of EPG5 protein (PMID 18951874)
- [Amitrole results in increased abundance of Hydrogen Peroxide] which results in decreased expression of EPO protein (PMID 7980410)
- [Vitamin K 3 results in increased abundance of Hydrogen Peroxide] which results in decreased expression of EPO protein (PMID 7980410)
- [Hydrogen Peroxide co-treated with Theophylline] results in decreased expression of EPS8L1 protein (PMID 18951874)
- [Hydrogen Peroxide co-treated with Quinic Acid analog] results in increased expression of ERCC1 mRNA (PMID 21751221)
- [Hydrogen Peroxide co-treated with Theophylline] results in increased expression of ERCC5 protein (PMID 18951874)
- ERCC6 protein affects the susceptibility to Hydrogen Peroxide (PMID 25136123)
- [ERCC6 protein affects the susceptibility to Hydrogen Peroxide] which affects the expression of H2AX protein (PMID 25136123)
- [Hydrogen Peroxide co-treated with Theophylline] results in increased expression of ERF protein (PMID 18951874)
- [Hydrogen Peroxide co-treated with Theophylline] results in increased expression of ERGIC1 protein (PMID 18951874)
- [Hydrogen Peroxide co-treated with Theophylline] results in increased expression of ERLIN1 protein (PMID 18951874)
- [Hydrogen Peroxide co-treated with Theophylline] results in increased expression of ERLIN2 protein (PMID 18951874)
- 4-phenylbutyric acid inhibits the reaction [Hydrogen Peroxide results in increased expression of ERN1 protein] (PMID 23885834)
- ESRRA protein inhibits the reaction [Hydrogen Peroxide results in increased expression of TP53 protein] (PMID 24967384)
- ETS1 protein promotes the reaction [Resveratrol inhibits the reaction [Hydrogen Peroxide results in decreased expression of MIR126 mRNA]] (PMID 24107596)
- Resveratrol inhibits the reaction [Hydrogen Peroxide results in decreased expression of ETS1 protein] (PMID 24107596)
- [Hydrogen Peroxide co-treated with Theophylline] results in increased expression of EXOSC3 protein (PMID 18951874)
- [Hydrogen Peroxide co-treated with Theophylline] results in decreased expression of EXOSC4 protein (PMID 18951874)
- Acetylcysteine inhibits the reaction [Hydrogen Peroxide affects the localization of EZH2 protein] (PMID 24582688)
- Hydrogen Peroxide results in increased phosphorylation of and affects the localization of EZH2 protein (PMID 24582688)
- [Hydrogen Peroxide co-treated with Theophylline] results in decreased expression of FADS3 protein (PMID 18951874)
- [Hydrogen Peroxide co-treated with Theophylline] results in increased expression of FAM171B protein (PMID 18951874)
- [Hydrogen Peroxide co-treated with Theophylline] results in increased expression of FAM222B protein (PMID 18951874)
- FANCA protein affects the reaction [Hydrogen Peroxide results in increased phosphorylation of INSR protein] (PMID 22482891)
- FANCC protein affects the reaction [Hydrogen Peroxide results in increased phosphorylation of INSR protein] (PMID 22482891)
- cacalol inhibits the reaction [Hydrogen Peroxide results in increased expression of FAS mRNA] (PMID 20665104)
- FASL protein results in increased chemical synthesis of Hydrogen Peroxide (PMID 17724027)
- Pyruvic Acid inhibits the reaction [FASL protein results in increased chemical synthesis of Hydrogen Peroxide] (PMID 17724027)
- [Clozapine analog co-treated with Hydrogen Peroxide] results in increased expression of FASLG mRNA (PMID 16510162)
- [Clozapine co-treated with Hydrogen Peroxide co-treated with Tretinoin] results in increased expression of FASLG mRNA (PMID 16510162)
- [Hydrogen Peroxide co-treated with Theophylline] results in decreased expression of FBXO8 protein (PMID 18951874)
- [Clozapine analog co-treated with Hydrogen Peroxide] results in decreased expression of FCGR3B mRNA (PMID 16510162)
- [Clozapine co-treated with Hydrogen Peroxide] results in decreased expression of FCGR3B protein (PMID 16510162)
- [Hydrogen Peroxide co-treated with Theophylline] results in increased expression of FCHSD2 protein (PMID 18951874)
- [isoquercitrin co-treated with Hydrogen Peroxide] results in increased expression of FDFT1 mRNA (PMID 18032389)
- [isoquercitrin co-treated with Hydrogen Peroxide] results in increased expression of FDPS mRNA (PMID 18032389)
- [Hydrogen Peroxide co-treated with Theophylline] results in decreased expression of FDXR protein (PMID 18951874)
- Hydrogen Peroxide promotes the reaction [FGF2 protein binds to FGFR1 protein] (PMID 8849686)
- FGF7 protein results in decreased susceptibility to Hydrogen Peroxide (PMID 16123449)
- [Hydrogen Peroxide co-treated with Theophylline] results in decreased expression of FHL3 protein (PMID 18951874)
- [Hydrogen Peroxide co-treated with Theophylline] results in decreased expression of FIBP protein (PMID 18951874)
- [Hydrogen Peroxide co-treated with Theophylline] results in increased expression of FIP1L1 protein (PMID 18951874)
- [Gallic Acid co-treated with gallocatechol co-treated with epigallocatechin gallate co-treated with epicatechin gallate] inhibits the reaction [Hydrogen Peroxide results in decreased expression of FIS1 protein] (PMID 29061316)
- Polyphenols inhibits the reaction [Hydrogen Peroxide results in decreased expression of FIS1 mRNA] (PMID 30316844)
- [Hydrogen Peroxide co-treated with Theophylline] results in increased expression of FITM2 protein (PMID 18951874)
- [Hydrogen Peroxide co-treated with Theophylline] results in decreased expression of FLOT2 protein (PMID 18951874)
- calphostin C inhibits the reaction [Hydrogen Peroxide results in increased secretion of FN1 protein] (PMID 15086456)
- Hydrogen Peroxide results in increased expression of and results in increased secretion of FN1 protein (PMID 16632126)
- notoginsenoside R1 inhibits the reaction [Hydrogen Peroxide results in increased expression of and results in increased secretion of FN1 protein] (PMID 16632126)
- notoginsenoside R1 inhibits the reaction [Hydrogen Peroxide results in increased expression of FN1 mRNA] (PMID 16632126)
- SNAI2 protein affects the reaction [Hydrogen Peroxide results in increased expression of FN1 protein] (PMID 33522089)
- SNAI2 protein inhibits the reaction [SNHG3 mRNA affects the reaction [Hydrogen Peroxide results in increased expression of FN1 protein]] (PMID 33522089)
- SNHG3 mRNA affects the reaction [Hydrogen Peroxide results in increased expression of FN1 protein] (PMID 33522089)
- [Hydrogen Peroxide co-treated with Theophylline] results in increased expression of FNBP4 protein (PMID 18951874)
- [Hydrogen Peroxide co-treated with Theophylline] results in increased expression of FNTB protein (PMID 18951874)
- [Hydrogen Peroxide co-treated with Theophylline] results in decreased expression of FOLR1 protein (PMID 18951874)
- Acetylcysteine inhibits the reaction [Hydrogen Peroxide results in increased activity of FOS protein] (PMID 14623829)
- Acetylcysteine inhibits the reaction [Hydrogen Peroxide results in increased expression of FOS] (PMID 8853906)
- Acetylcysteine inhibits the reaction [Hydrogen Peroxide results in increased expression of FOS mRNA] (PMID 9525474)
- Resveratrol inhibits the reaction [Hydrogen Peroxide results in increased activity of FOS protein] (PMID 14623829)
- [Hydrogen Peroxide co-treated with Theophylline] results in increased expression of FOXF2 protein (PMID 18951874)
- [2-(4-morpholinyl)-8-phenyl-4H-1-benzopyran-4-one co-treated with Hydrogen Peroxide] results in increased expression of FOXO1 mRNA (PMID 30265530)
- EUK-172 inhibits the reaction [Hydrogen Peroxide results in increased expression of and affects the localization of FOXO1 protein] (PMID 23041154)
- [geniposide co-treated with Hydrogen Peroxide] results in increased expression of FOXO1 protein (PMID 37940031)
- geniposide inhibits the reaction [Hydrogen Peroxide results in increased expression of FOXO1 mRNA] (PMID 37940031)
- Hydrogen Peroxide inhibits the reaction [[Medroxyprogesterone Acetate co-treated with 8-Bromo Cyclic Adenosine Monophosphate] results in increased expression of FOXO1 mRNA] (PMID 16709600)
- Hydrogen Peroxide inhibits the reaction [[Medroxyprogesterone Acetate co-treated with 8-Bromo Cyclic Adenosine Monophosphate] results in increased expression of FOXO1 protein] (PMID 16709600)
- Hydrogen Peroxide results in increased expression of and affects the localization of FOXO1 protein (PMID 23041154)
- [perifosine co-treated with Hydrogen Peroxide] results in increased expression of FOXO1 mRNA (PMID 30265530)
- FOXO3 protein results in increased susceptibility to Hydrogen Peroxide (PMID 16709600)
- HIF1A protein affects the reaction [Hydrogen Peroxide results in increased expression of FOXO3 protein] (PMID 25108166)
